Organism: Saccharomyces cerevisiae S288C
Source: Gene Ontology annotations (SGD)

Activated targets (1):
- OLE1 (S000003023), stearoyl-CoA 9-desaturase: target of positive regulation of transcription by RNA polymerase II, mutant phenotype, PMID 29627385

Regulon: MGA2 regulon
Regulator gene: S000001472, Mga2p
